Organism: Citrobacter koseri (strain ATCC BAA-895 / CDC 4225-83 / SGSC4696)

Sub-pathway: CoA from (R)-pantothenate
Step 1 of 5: Pantothenate kinase, gene coaA (CKO_03017), UniProt A8AKV0, EC 2.7.1.33
  (R)-pantothenate + ATP = (R)-4'-phosphopantothenate + ADP + H(+) [RHEA:16373]
  Location: Cytoplasm
  Evidence for the pathway: by sequence model
Step 4 of 5: Phosphopantetheine adenylyltransferase, gene coaD (CKO_05091), UniProt A8ARM1, EC 2.7.7.3
  (R)-4'-phosphopantetheine + ATP + H(+) = 3'-dephospho-CoA + diphosphate [RHEA:19801]
  Cofactors: Mg(2+)
  Location: Cytoplasm
  Function: Reversibly transfers an adenylyl group from ATP to 4'-phosphopantetheine, yielding dephospho-CoA (dPCoA) and pyrophosphate.
  Evidence for the pathway: by sequence model

Pathway: coenzyme A biosynthesis (cofactor biosynthesis) in Citrobacter koseri (strain ATCC BAA-895 / CDC 4225-83 / SGSC4696).
